Olfr1261 (MGI:MGI:3031095)
Organism: Mus musculus
Type: Gene Ontology causal activity model

Annotated activities:
- Or4c126 acts causally upstream of or within sensory perception of smell [sequence alignment: PMID 14611657]
- Or4c126 acts causally upstream of or within G protein-coupled receptor signaling pathway [sequence alignment: PMID 14611657]
- Or4c126 has olfactory receptor activity [sequence alignment: PMID 14611657]
Other statements:
- Or4c126 (located in membrane) [sequence alignment: PMID 14611657]